Equation: taxusin + reduced [NADPH--hemoprotein reductase] + O2 = 2alpha-hydroxytaxusin + oxidized [NADPH--hemoprotein reductase] + H2O + H(+)
Left side:
- taxusin: CHEBI:63664; formula C28H40O8, charge 0; SMILES C=C1[C@@H](OC(C)=O)CC[C@]2(C)[C@@H]1C[C@@H]1C[C@H](OC(C)=O)C(C)=C([C@@H](OC(C)=O)[C@@H]2OC(C)=O)C1(C)C
- reduced [NADPH--hemoprotein reductase]: GENERIC:11964; reactive part FMNH2 (CHEBI:57618)
- O2 [dioxygen]: CHEBI:15379; formula O2, charge 0; SMILES O=O
Right side:
- 2alpha-hydroxytaxusin [2α-hydroxytaxusin]: CHEBI:190505; formula C28H40O9, charge 0; SMILES C=C1[C@@H](OC(C)=O)CC[C@@]2(C)[C@@H](OC(C)=O)[C@H](OC(C)=O)C3=C(C)[C@@H](OC(C)=O)C[C@@H]([C@@H](O)[C@H]12)C3(C)C
- oxidized [NADPH--hemoprotein reductase]: GENERIC:11965; reactive part FMN (CHEBI:58210)
- H2O [water]: CHEBI:15377; formula H2O, charge 0; SMILES O
- H(+) [hydron]: CHEBI:15378; formula H, charge 1; SMILES [H+]
Reaction SMILES (left to right): [H][C@]12C[C@]([H])(OC(C)=O)C(C)=C([C@@H](OC(C)=O)[C@H](OC(C)=O)[C@]3(C)CC[C@H](OC(C)=O)C(=C)[C@@]3([H])C1)C2(C)C.CC1=C(C)C=C2C(=C1)NC1=C(NC(=O)NC1=O)N2C[C@H](O)[C@H](O)[C@H](O)COP(=O)([O-])[O-].O=O>>[H][C@]12C[C@]([H])(OC(C)=O)C(C)=C([C@@H](OC(C)=O)[C@H](OC(C)=O)[C@]3(C)CC[C@H](OC(C)=O)C(=C)[C@@]3([H])[C@@H]1O)C2(C)C.CC1=C(C)C=C2C(=C1)/N=C1/C(=O)[N-]C(=O)N=C1N2C[C@H](O)[C@H](O)[C@H](O)COP(=O)([O-])[O-].[H]O[H].[H+]
Status: approved, chemically balanced.

Enzymes curated in Swiss-Prot (2 proteins, 2 organisms):
- Taxus canadensis (Canadian yew): T2AOH (Q6JD68; physiological direction left-to-right; experimental; PMID:15178487)
- Taxus chinensis (Chinese yew) (Taxus wallichiana var. chinensis): T2AOH (Q5S1U2; physiological direction left-to-right; experimental; PMID:37897038, PMID:38271490)

Literature: PMID:15178487

Enzyme classification: EC 1.14.14.183, taxoid 2alpha-hydroxylase
Gene Ontology function: GO:0102365 taxoid 2alpha-hydroxylase activity
Cross-references: MetaCyc RXN-13486; KEGG R13019
Rhea entry RHEA:71399.
